RHEA:69120: glyoxylate + L-phenylalanine = 3-phenylpyruvate + glycine

Left side:
- glyoxylate: CHEBI:36655; formula C2HO3, charge -1; SMILES O=CC(=O)[O-]
- L-phenylalanine [L-phenylalanine zwitterion]: CHEBI:58095; formula C9H11NO2, charge 0; SMILES [NH3+][C@@H](Cc1ccccc1)C(=O)[O-]
Right side:
- 3-phenylpyruvate [keto-phenylpyruvate]: CHEBI:18005; formula C9H7O3, charge -1; SMILES O=C([O-])C(=O)Cc1ccccc1
- glycine [glycine zwitterion]: CHEBI:57305; formula C2H5NO2, charge 0; SMILES [NH3+]CC(=O)[O-]
Reaction SMILES (left to right): [H]C(=O)C(=O)[O-].[NH3+][C@@H](CC1=CC=CC=C1)C(=O)[O-]>>O=C([O-])C(=O)CC1=CC=CC=C1.[NH3+]CC(=O)[O-]
Status: approved, chemically balanced.
Gene Ontology function: GO:0047313 aromatic-amino-acid:glyoxylate transaminase activity
Specific form of: an aromatic L-alpha-amino acid + glyoxylate = an aromatic oxo-acid + glycine (RHEA:10900)

Enzymes curated in Swiss-Prot (5 proteins, 5 organisms):
- Drosophila melanogaster (Fruit fly): Agxt, Alanine--glyoxylate aminotransferase (Q9W3Z3; experimental; PMID:12220660)
- Homo sapiens (Human): AADAT, Kynurenine/alpha-aminoadipate aminotransferase, mitochondrial (Q8N5Z0; experimental; PMID:18620547)
- Bos taurus (Bovine): AADAT, Kynurenine/alpha-aminoadipate aminotransferase, mitochondrial (Q5E9N4; by similarity)
- Mus musculus (Mouse): Aadat, Kynurenine/alpha-aminoadipate aminotransferase, mitochondrial (Q9WVM8; by similarity)
- Rattus norvegicus (Rat): Aadat, Kynurenine/alpha-aminoadipate aminotransferase, mitochondrial (Q64602; by similarity)

Literature: PMID:38593075, PMID:18620547, PMID:12220660
